Innate Immunity in Mucopolysaccharide Diseases
Innate Immunity in Mucopolysaccharide Diseases. Oriana Mandolfo, et al. Int J Mol Sci. 2022 Feb;23(4):1999. PMC8879755, F2

Two-step model for innate immune system activation in MPS diseases. The lack of lysosomal enzyme activity associated with MPS leads to the accumulation of highly sulphated GAG that could either be exocytosed and bind to TLR4 or released intracellularly due to lysosomal disruption. Secondary storage substrates released from cells may also activate TLR4—GM2 ganglioside for example. TLR4 signalling culminates in the activation of the NF-Kb pathway, which promotes pro-IL-1β and NLRP3 transcription (Priming step), as well as transcriptional induction of other pro-inflammatory cytokines. Many of the pathological events associated with disease progression, such as defective autophagy, lysosomal leakage and cathepsin release, mitochondrial dysfunction, reactive oxygen species, and changes in potassium permeability, can further boost inflammation by triggering the NLRP3 inflammasome assembly and activation (Activation step). This eventually leads to secretion of mature IL-1β via caspase-1 cleavage which, together with the other pro-inflammatory cytokines, causes multiple downstream events, such as microglia and astrocyte activation and neuronal degeneration, including pyroptosis.

Text mining of the figure suggests these Homo sapiens genes: TLR4, NLRP3, TNF, IL1B, GFAP
Text mining of the figure suggests these Mus musculus genes: Ad, Tlr4, Ve, Nlrp3, Tnf, Gfap
